# PYGO1 (pygopus family PHD finger 1)

Organism: Homo sapiens
Source: CollecTRI2
Regulator class: candidate transcription cofactor
Content: signed links from curated resources and from text mining of abstracts (ExTRI2); counts in brackets are statements of an increase or a decrease

Activated targets (16):
- ACTC1 (actin alpha cardiac muscle 1): ExTRI2; PMID 36085540
- AXIN2 (axin 2): ExTRI2; PMID 33635162
- CCND1 (cyclin D1): ExTRI2 (2 up, 0 down); PMID 36085540, 16940750
- CTNNB1 (catenin beta 1): ExTRI2; PMID 36085540
- EPHB3 (EPH receptor B3): ExTRI2; PMID 33635162
- FGF18 (fibroblast growth factor 18): ExTRI2; PMID 16940750
- FGF20 (fibroblast growth factor 20): ExTRI2; PMID 16940750
- GATA4 (GATA binding protein 4): ExTRI2; PMID 36085540
- ISL1 (ISL LIM homeobox 1): ExTRI2; PMID 36085540
- MEF2C (myocyte enhancer factor 2C): ExTRI2; PMID 36085540
- MESP1 (mesoderm posterior bHLH transcription factor 1): ExTRI2; PMID 36085540
- MYC (MYC proto-oncogene, bHLH transcription factor): ExTRI2; PMID 16940750
- NKX2-5 (NK2 homeobox 5): ExTRI2 (2 up, 0 down); PMID 36085540
- TBX5 (T-box transcription factor 5): ExTRI2; PMID 36085540
- TNNT2 (troponin T2, cardiac type): ExTRI2 (2 up, 0 down); PMID 36085540
- VCAM1 (vascular cell adhesion molecule 1): ExTRI2; PMID 23741625

Repressed targets (1):
- CDH1 (cadherin 1): ExTRI2; PMID 36398031
